KEGG pathway analysis of glycolysis in B
Comparative Genomic and Transcriptomic Profiling Revealed the Molecular Basis of Starch Promoting the Growth and Proliferation of Balantioides coli. Lizhuo Zhao, et al. Animals (Basel). 2023 May;13(10). PMC10215085, F6

KEGG pathway analysis of glycolysis in B. coli based on the DEGs of the set TS vs. NS. The red and green colors represent the up- and downregulations of genes involved in the glycolysis pathway. The genes related to glucokinase, glycogen phosphorylase, glucose-6-phosphate isomerase, and 6-phosphofructokinase were upregulated in expression in the glycolysis pathway of B. coli
